2-Aminomuconate semialdehyde (cpd02385) in ModelSEED biochemistry

formula C6H7NO3, charge 0, mass 141.0; SMILES [NH3+]/C(=C/C=C\C=O)C(=O)[O-]; InChIKey QCGTZPZKJPTAEP-REDYYMJGSA-N

Synonyms: (2E,4Z)-2-ammonio-6-oxohexa-2,4-dienoate; (2E,4Z)-2-azaniumyl-6-oxohexa-2,4-dienoate; (2Z,4E)-2-amino-6-oxohexa-2,4-dienoate; 2-Aminomuconate 6-semialdehyde; 2-aminomuconate 6-semialdehyde; 2-aminomuconic 6-semialdehyde; 2-aminomuconic semialdehyde

KEGG C03824; MetaCyc 2-AMINOMUCONATE_SEMIALDEHYDE; ChEBI 77634; BiGG am6sa

Formed in:
- H+ + 2-Amino-3-carboxymuconate semialdehyde => CO2 + 2-Aminomuconate semialdehyde (rxn03003, EC 4.1.1.45)
- O2 + o-Aminophenol => 2-Aminomuconate semialdehyde (rxn03705, EC 1.13.11.-, 1.13.11.74)
- H+ + 2-amino-3-carboxymuconate 6-semialdehyde => CO2 + 2-Aminomuconate semialdehyde (rxn49075)
Consumed in:
- H2O + NAD + 2-Aminomuconate semialdehyde => NADH + 2 H+ + o-Aminomuconate (rxn02744, EC 1.2.1.32)
- 2-Aminomuconate semialdehyde => H2O + H+ + Picolinic acid (rxn21080)